A drug

[Properties]
* Formula: C19H24O2S
* Exact mass: 316.1497
* Mol weight: 316.46

[Efficacy]
* Anti-inflammatory (topical)

Name of this drug: Prifelone (USAN/INN)
KEGG drug D05609

[Cross-references]
* CAS: 69425-13-4
* PubChem: 47207272
* ChEBI: 188541
* LigandBox: D05609
* NIKKAJI: J23.702G
